MNXR112619: R09182

Reaction: cis-4-(7-Hydroxtpyren-8-yl)-2-oxobut-3-enoate = benzo[a]pyrene-cis-7,8-dihydrodiol + O2
Not balanced or not checked.
Compounds:
- cis-4-(7-Hydroxtpyren-8-yl)-2-oxobut-3-enoate (MNXM11007; chebi:81622), C20H12O4, charge 0, SMILES O=C(O)C(=O)/C=C\C1=C2C=CC3=CC=CC4=CC=C(C=C1O)C2=C34
- benzo[a]pyrene-cis-7,8-dihydrodiol (MNXM4477; chebi:81626), C20H14O2, charge 0, SMILES O[C@@H]1C2=C(C=C[C@@H]1O)C1=CC=C3C=CC=C4C=CC(=C2)C1=C43
- O2 (MNXM735438; chebi:15379), O2, charge 0, SMILES O=O

The same reaction in each source database:
- KEGG R09182: Benzo[a]pyrene-cis-7,8-dihydrodiol + Oxygen <=> cis-4-(7-Hydroxtpyren-8-yl)-2-oxobut-3-enoate
- ModelSEED rxn16044 (R09182): O2 + Benzo[a]pyrene-cis-7,8-dihydrodiol = 3 H+ + cis-4-(7-Hydroxtpyren-8-yl)-2-oxobut-3-enoate
